Organism: Saccharomyces cerevisiae
Category: Metabolite Pathway / Metabolic

Description:
The biosynthesis of tyrosine begins with chorismate interacting with chorismate mutase resulting in a prephenate. Prephenate reacts with a hydrogen ion through a prephenate dehydratase resulting in the release of NADPH, carbon dioxide and 4-hydroxyphenylpyruvate. The latter compound can be turn into tyrosine through two different reversible reactions a) 4-hydroxyphenylpyruvate reacts with alanine through a aromatic amino acid aminotransferase 2 resulting in the release of pyruvate and phenylalanine. b) 4-hydroxyphenylpyruvatereacts with glutamic acid through a amino aci aminotransferase 1 resulting in the release of oxoglutaric acid and phenylalanine. The degradation of phenylalanine begins with the two previous reactions turning phenylalanine back into 4-hydroxyphenylpyruvate. The latter compound reacts with a phenylpyruvate carboxy lyase resulting in the release of phenylacetaldehyde. This latter compound reacts with a alcohol dehydrogenase resulting in the release of tyrosol.

Proteins:
Aromatic/aminoadipate aminotransferase 1 (ARO8, P53090); pyruvate decarboxylase 2 (PDC5, P16467); alcohol dehydrogenase subunit I (ADH7, P25377); Pyruvate decarboxylase isozyme 1 (PDC1, P06169); Prephenate dehydrogenase [NADP(+)] (TYR1, P20049); Pyruvate decarboxylase isozyme 3 (PDC6, P26263); alcohol dehydrogenase subunit 2 (ADH6, Q04894); aromatic amino acid aminotransferase II (ARO9, P38840); chorismate mutase (ARO7, P32178)

Metabolites:
4-Hydroxyphenylacetaldehyde; 4-Hydroxyphenylpyruvic acid; Carbon dioxide; Chorismate; Hydrogen Ion; L-Alanine; L-Glutamic acid; L-Tyrosine; NAD; NADH; NADP; NADPH; Oxoglutaric acid; Prephenate; Pyruvic acid; Tyrosol

Reactions and transport:
1. Chorismate => Prephenate; enzyme: chorismate mutase (ARO7); EC 5.4.99.5
2. Prephenate + NADP => Carbon dioxide + NADPH + 4-Hydroxyphenylpyruvic acid; enzyme: Prephenate dehydrogenase [NADP(+)] (TYR1); EC 1.3.1.13
3. L-Glutamic acid + 4-Hydroxyphenylpyruvic acid => Oxoglutaric acid + L-Tyrosine; enzyme: Aromatic/aminoadipate aminotransferase 1 (ARO8)
4. Hydrogen Ion + 4-Hydroxyphenylpyruvic acid => Carbon dioxide + 4-Hydroxyphenylacetaldehyde; enzyme: pyruvate decarboxylase (PDC1, PDC5, PDC6); EC 4.1.1.-,4.1.1.1
5. NADH + Hydrogen Ion + 4-Hydroxyphenylacetaldehyde => NAD + Tyrosol; enzyme: alcohol dehydrogenase (ADH7, ADH6)
6. L-Alanine + 4-Hydroxyphenylpyruvic acid <=> Pyruvic acid + L-Tyrosine; enzyme: aromatic amino acid aminotransferase II (ARO9)

References:
PMID 1943992, PMID 9491082, PMID 9491083, PMID 13546168, PMID 2697638, PMID 7813418, PMID 24374639, PMID 8091229, PMID 9169869, PMID 3537965, PMID 2185016, PMID 8866484, PMID 10338141, PMID 9169871, PMID 1744053, PMID 1574125

Pathway: Tyrosine Metabolism (SMP0002352, PW002441)